Type: protein
Organism: Homo sapiens

Targets:
1. [this protein] is a component of Exocyst_EXOC6 variant (complex). PMID 26240175
2. [this protein] is a component of Exocyst_EXOC6B variant (complex). PMID 26240175

Regulator: EXOC4
Identifier: Q96A65
Protein name: Exocyst complex component 4